Candidate Homo sapiens genes, from OCR of the figure and alias matching: AIM2, CGAS, GSDMD, IL1B
Candidate Mus musculus genes, from OCR of the figure and alias matching: Aim2, Cgas, Ps, Gsdmd

Caption: Interplay between the cGAS–STING signalling pathway and pyroptosis. The AIM2 inflammasome activates caspase-1, which activates IL-1β and triggers pyroptosis. On the one hand, cGAS-mediated IFN responses increase caspase-1 expression, which in turn increases the release of IL-1β and pyroptotic cell death. On the other hand, the AIM2 pathway counteracts cGAS–STING signalling. First, cGAS is a target for caspase-1 cleavage. Second, gasdermin D activated by caspase-1 leads to potassium ion (K+) efflux, which inhibits cGAS. In addition, the cGAS–STING pathway triggers the NLRP3 inflammasome through several mechanisms, and this process lags behind canonical interferon signalling
Paper: Emerging role of STING signalling in CNS injury: inflammation, autophagy, necroptosis, ferroptosis and pyroptosis. Xinli Hu, et al. J Neuroinflammation. 2022;19:242. PMC9531511, F5
Pathway figure: Emerging role of STING signalling in CNS injury: inflammation, autophagy, necroptosis, ferroptosis and pyroptosis
